A KEGG ortholog group

Name of this ortholog: transmembrane protein 201
KEGG ortholog K28427
Symbol: TMEM201

Genes in model organisms:
  Homo sapiens (human): TMEM201
  Drosophila melanogaster (fruit fly): CG7744
